Cardiac muscle contraction and changes with exercise
Signaling in Muscle Contraction. Ivana Y. Kuo, et al. Cold Spring Harb Perspect Biol. 2015 Feb;7(2):a006023. PMC4315934, F4

Cardiac muscle contraction and changes with exercise. (A) Cardiac muscle contraction can occur as a consequence of calcium entry through L-type calcium channels, which activate ryanodine receptor (RyR) channels in the SR. Alternatively, β-adrenergic receptors on the cell membrane lead to activation of adenylyl cyclase (AC), which stimulates PKA. This can promote contraction by phosphorylating RyR and L-type calcium channels or relaxation by phosphorylating the SERCA pump inhibitor phospholamban. (B) Changes with exercise lead to an activation of the PI3K/Akt pathway, and a down-regulation of NFAT and calcinurin.

Text mining of the figure suggests these Homo sapiens genes: IGF1, HGF, GATA4
